Glycopeptide antibiotic
KEGG drug group DG01580

## Class
* Antibacterial

## Members
* Vancomycin
* D00212  Vancomycin (USP)
* D00926  Vancomycin hydrochloride (JP18/USP)  <JP/US>
* D02142  Teicoplanin (JP18/USAN/INN)  <JP>
* D06057  Telavancin hydrochloride (USAN)  <US>
* D03640  Dalbavancin (USAN/INN)
* Oritavancin
* C12034  Chlorobiphenyl-chloroeremomycin
* D05271  Oritavancin diphosphate (USAN)  <US>
* D02782  Actaplanin (USAN/INN)
* D03016  Avoparcin (USAN/INN)
* D05696  Ramoplanin (USAN/INN)

## Comment
* ATC code: J01XA
